Myo-inositol degradation into acetyl-CoA in Bacillus anthracis (strain A0248)

Class: Polyol metabolism

Sub-pathway: acetyl-CoA from myo-inositol
Step 3 of 7: 3D-(3,5/4)-trihydroxycyclohexane-1,2-dione hydrolase, gene iolD (BAA_2571), UniProt C3PAZ3, EC 3.7.1.22
  3D-3,5/4-trihydroxycyclohexane-1,2-dione + H2O = 5-deoxy-D-glucuronate + H(+) [RHEA:25836]
  Cofactors: Mg(2+), thiamine diphosphate
  Evidence for the pathway: by sequence model
Step 5 of 7: 5-dehydro-2-deoxygluconokinase, gene iolC (BAA_2568), UniProt C3PAZ0, EC 2.7.1.92
  5-dehydro-2-deoxy-D-gluconate + ATP = 6-phospho-5-dehydro-2-deoxy-D-gluconate + ADP + H(+) [RHEA:13497]
  Function: Catalyzes the phosphorylation of 5-dehydro-2-deoxy-D-gluconate (2-deoxy-5-keto-D-gluconate or DKG) to 6-phospho-5-dehydro-2-deoxy-D-gluconate (DKGP).
  Evidence for the pathway: by sequence model
